Participants:
- tetradecane: CHEBI:41253; formula C14H30, charge 0; SMILES CCCCCCCCCCCCCC
- reduced [NADPH--hemoprotein reductase]: GENERIC:11964; reactive part FMNH2 (CHEBI:57618)
- O2 [dioxygen]: CHEBI:15379; formula O2, charge 0; SMILES O=O
- 7-tetradecanol [tetradecan-7-ol]: CHEBI:195412; formula C14H30O, charge 0; SMILES CCCCCCCC(O)CCCCCC
- oxidized [NADPH--hemoprotein reductase]: GENERIC:11965; reactive part FMN (CHEBI:58210)
- H2O [water]: CHEBI:15377; formula H2O, charge 0; SMILES O
- H(+) [hydron]: CHEBI:15378; formula H, charge 1; SMILES [H+]
Reaction SMILES (left to right): CCCCCCCCCCCCCC.CC1=C(C)C=C2C(=C1)NC1=C(NC(=O)NC1=O)N2C[C@H](O)[C@H](O)[C@H](O)COP(=O)([O-])[O-].O=O>>CCCCCCCC(O)CCCCCC.CC1=C(C)C=C2C(=C1)/N=C1/C(=O)[N-]C(=O)N=C1N2C[C@H](O)[C@H](O)[C@H](O)COP(=O)([O-])[O-].[H]O[H].[H+]
Status: approved, chemically balanced.

Enzymes curated in Swiss-Prot (1 proteins, 1 organisms):
- Aspergillus terreus (strain NIH 2624 / FGSC A1156): CYP505E3, Self-sufficient cytochrome P450 monooxygenase CYP505E3 (Q0D1W9; physiological direction left-to-right; experimental; PMID:32147902)

Literature: PMID:32147902

These participants make up RHEA:76743: tetradecane + reduced [NADPH--hemoprotein reductase] + O2 = 7-tetradecanol + oxidized [NADPH--hemoprotein reductase] + H2O + H(+)
